A human disease entry

Genes
  KCTD1 (potassium channel tetramerization domain containing 1)

This disease is Scalp-ear-nipple syndrome.
KEGG disease H02691
Category: Congenital malformation

Scalp-ear-nipple syndrome (SENS) is a rare autosomal dominant condition that involves lesions of the scalp, malformed external ears, and absence of rudimentary nipples and breasts. It has been reported that mutations in KCTD1 cause this disease. KCTD1 inhibits the transactivation of the transcription factor AP-2a via its BTB domain.

Classification
  Human diseases in ICD-11 classification > 20 Developmental anomalies > Multiple developmental anomalies or syndromes > LD27  Syndromes with skin or mucosal anomalies as a major feature

Cross-references
  ICD-11: LD27.0Y
  MeSH: C536623
  OMIM: 181270

References
  Baris H et al. Hypothelia, syndactyly, and ear malformation--a variant of the scalp-ear-nipple syndrome?: Case report and review of the literature. Am J Med Genet A 134A:220-2 (2005) doi:10.1002/ajmg.a.30612
  Marneros AG et al. Mutations in KCTD1 cause scalp-ear-nipple syndrome. Am J Hum Genet 92:621-6 (2013) doi:10.1016/j.ajhg.2013.03.002
